Sitogluside (USAN/INN)
KEGG drug D05848
Also called: Eleutheroside A; beta-Sitosterol glucoside; Daucosterol

[Properties]
* Formula: C35H60O6
* Exact mass: 576.4390
* Mol weight: 576.85

[Efficacy]
* Prostatic hyperplasia treatment

[Comment]
* Same as: C20785

[Cross-references]
* CAS: 474-58-8
* PubChem: 47207509
* ChEBI: 67554
* LigandBox: D05848
* J-GLOBAL: J5.961G
